StemRegenin 1
Mus musculus, Comparative Toxicogenomics Database, MeSH C552240

Interactions in context:
- StemRegenin 1 inhibits the reaction [Dexlansoprazole results in increased expression of CYP1A1 mRNA] (PMID 39832710)
- StemRegenin 1 inhibits the reaction [Dexlansoprazole results in increased expression of CYP1A1 protein] (PMID 39832710)
